[3H]WIN55212-2
Type: synthetic organic

Targets:
1. CB1 receptor [CNR1] (agonist, full agonist; pKd 7.8-7.9; human; PMID 8622639, 9422383)
2. CB2 receptor [CNR2] (agonist, full agonist; pKd 8.4-8.7; human; PMID 7689702, 7651369)